Thiamine diphosphate biosynthesis in Pseudothermotoga lettingae (strain ATCC BAA-301 / DSM 14385 / NBRC 107922 / TMO) (Thermotoga lettingae)

Class: Cofactor biosynthesis

Member: Phosphomethylpyrimidine synthase, gene thiC (Tlet_1751), UniProt A8F821, EC 4.1.99.17
  5-amino-1-(5-phospho-beta-D-ribosyl)imidazole + S-adenosyl-L-methionine = 4-amino-2-methyl-5-(phosphooxymethyl)pyrimidine + CO + 5'-deoxyadenosine + formate + L-methionine + 3 H(+) [RHEA:24840]
  Cofactors: [4Fe-4S] cluster
  Function: Catalyzes the synthesis of the hydroxymethylpyrimidine phosphate (HMP-P) moiety of thiamine from aminoimidazole ribotide (AIR) in a radical S-adenosyl-L-methionine (SAM)-dependent reaction.
  Evidence for the pathway: by sequence model
